Pathway: chlorophyll biosynthesis (light-independent)
Organism: Chlorokybus atmophyticus (Soil alga)

Class: Porphyrin-containing compound metabolism

Member: Light-independent protochlorophyllide reductase subunit B, gene chlB, UniProt Q19V92, EC 1.3.7.7
  chlorophyllide a + oxidized 2[4Fe-4S]-[ferredoxin] + 2 ADP + 2 phosphate = protochlorophyllide a + reduced 2[4Fe-4S]-[ferredoxin] + 2 ATP + 2 H2O [RHEA:28202]
  Cofactors: [4Fe-4S] cluster
  Location: Plastid, chloroplast
  Evidence for the pathway: by sequence model
Member: Light-independent protochlorophyllide reductase iron-sulfur ATP-binding protein, gene chlL, UniProt Q19V52, EC 1.3.7.7
  chlorophyllide a + oxidized 2[4Fe-4S]-[ferredoxin] + 2 ADP + 2 phosphate = protochlorophyllide a + reduced 2[4Fe-4S]-[ferredoxin] + 2 ATP + 2 H2O [RHEA:28202]
  Cofactors: [4Fe-4S] cluster
  Location: Plastid, chloroplast
  Function: Component of the dark-operative protochlorophyllide reductase (DPOR) that uses Mg-ATP and reduced ferredoxin to reduce ring D of protochlorophyllide (Pchlide) to form chlorophyllide a (Chlide). This reaction is light-independent. The L component serves as a unique electron donor to the NB-component of the complex, and binds Mg-ATP.
  Evidence for the pathway: by sequence model
Member: Light-independent protochlorophyllide reductase subunit N, gene chlN, UniProt Q19V53, EC 1.3.7.7
  chlorophyllide a + oxidized 2[4Fe-4S]-[ferredoxin] + 2 ADP + 2 phosphate = protochlorophyllide a + reduced 2[4Fe-4S]-[ferredoxin] + 2 ATP + 2 H2O [RHEA:28202]
  Cofactors: [4Fe-4S] cluster
  Location: Plastid, chloroplast
  Evidence for the pathway: by sequence model
